Malonyl-CoA biosynthesis in Chelativorans sp. (strain BNC1)

Class: Lipid metabolism

Sub-pathway: malonyl-CoA from acetyl-CoA
Step 1 of 1: Acetyl-coenzyme A carboxylase carboxyl transferase subunit alpha, gene accA (Meso_3061), UniProt Q11DU2, EC 2.1.3.15
  N(6)-carboxybiotinyl-L-lysyl-[protein] + acetyl-CoA = N(6)-biotinyl-L-lysyl-[protein] + malonyl-CoA [RHEA:54728]
  Location: Cytoplasm
  Evidence for the pathway: by sequence model
Step 1 of 1: Acetyl-coenzyme A carboxylase carboxyl transferase subunit beta, gene accD (Meso_0663), UniProt Q11KL2, EC 2.1.3.15
  N(6)-carboxybiotinyl-L-lysyl-[protein] + acetyl-CoA = N(6)-biotinyl-L-lysyl-[protein] + malonyl-CoA [RHEA:54728]
  Location: Cytoplasm
  Function: Component of the acetyl coenzyme A carboxylase (ACC) complex. Biotin carboxylase (BC) catalyzes the carboxylation of biotin on its carrier protein (BCCP) and then the CO(2) group is transferred by the transcarboxylase to acetyl-CoA to form malonyl-CoA.
  Evidence for the pathway: by sequence model
